(4-O-methyl)-D-glucuronate---lignin esterase
KEGG ortholog K25010
Symbol: GE
EC: 3.1.1.117

## Functional classification
KEGG Orthology (KO) > Not Included in Pathway or Brite > Unclassified: metabolism > Enzymes with EC numbers
Enzymes > 3. Hydrolases > 3.1  Acting on ester bonds > 3.1.1  Carboxylic-ester hydrolases > 3.1.1.117  (4-O-methyl)-D-glucuronate---lignin esterase

## Cross-references
CAZy: CE15

## References
Charavgi MD et al. The structure of a novel glucuronoyl esterase from Myceliophthora thermophila gives new insights into its role as a potential biocatalyst. Acta Crystallogr D Biol Crystallogr 69:63-73 (2013) PMID:23275164
Huynh HH and Arioka M. Functional expression and characterization of a glucuronoyl esterase from the fungus Neurospora crassa: identification of novel consensus sequences containing the catalytic triad. J Gen Appl Microbiol 62:217-224 (2016) PMID:27600355
Mazurkewich S et al. Structural and biochemical studies of the glucuronoyl esterase OtCE15A illuminate its interaction with lignocellulosic components. J Biol Chem 294:19978-19987 (2019) PMID:31740581
